Gaa: innate immunity interactions
Curated in InnateDB. Organism: Mus musculus.

Foxa1 physically associates with Gaa promoter (physical association; Gaa DNA). chromatin immunoprecipitation assay, hepatoma cell line, PMID 14521963